Trinitrobenzenesulfonic Acid
Danio rerio, Comparative Toxicogenomics Database, MeSH D014302

Trinitrobenzenesulfonic Acid results in increased expression of mRNA:
- cyp1a, h2bc1, irgf1, klf4, kyat3.2, opn1lw1, plek2, ugt5a1 (PMID 37001296)
- myd88, nfkb2, tnfa (PMID 36343746)

Trinitrobenzenesulfonic Acid results in decreased expression of protein:
- oclna, tjp1a (PMID 36716863)

Interactions in context:
- Ellagic Acid inhibits the reaction [Trinitrobenzenesulfonic Acid results in increased expression of CYP1A mRNA] (PMID 37001296)
- Ellagic Acid inhibits the reaction [Trinitrobenzenesulfonic Acid results in increased expression of H2BC1 mRNA] (PMID 37001296)
- Ellagic Acid inhibits the reaction [Trinitrobenzenesulfonic Acid results in increased expression of IRGF1 mRNA] (PMID 37001296)
- Ellagic Acid inhibits the reaction [Trinitrobenzenesulfonic Acid results in increased expression of KLF4 mRNA] (PMID 37001296)
- Ellagic Acid inhibits the reaction [Trinitrobenzenesulfonic Acid results in increased expression of KYAT3.2 mRNA] (PMID 37001296)
- Fingolimod Hydrochloride inhibits the reaction [Trinitrobenzenesulfonic Acid results in increased expression of MYD88 mRNA] (PMID 36343746)
- tofacitinib inhibits the reaction [Trinitrobenzenesulfonic Acid results in increased expression of MYD88 mRNA] (PMID 36343746)
- Fingolimod Hydrochloride inhibits the reaction [Trinitrobenzenesulfonic Acid results in increased expression of NFKB2 mRNA] (PMID 36343746)
- tofacitinib inhibits the reaction [Trinitrobenzenesulfonic Acid results in increased expression of NFKB2 mRNA] (PMID 36343746)
- Phenylephrine inhibits the reaction [Trinitrobenzenesulfonic Acid results in decreased expression of OCLN protein] (PMID 36716863)
- tryptamine inhibits the reaction [Trinitrobenzenesulfonic Acid results in decreased expression of OCLN protein] (PMID 36716863)
- Tyramine inhibits the reaction [Trinitrobenzenesulfonic Acid results in decreased expression of OCLN protein] (PMID 36716863)
- Ellagic Acid inhibits the reaction [Trinitrobenzenesulfonic Acid results in increased expression of OPN1LW1 mRNA] (PMID 37001296)
- Ellagic Acid inhibits the reaction [Trinitrobenzenesulfonic Acid results in increased expression of PLEK2 mRNA] (PMID 37001296)
- Estradiol inhibits the reaction [Trinitrobenzenesulfonic Acid results in decreased expression of TJP1 protein] (PMID 36716863)
- Prednisolone inhibits the reaction [Trinitrobenzenesulfonic Acid results in decreased expression of TJP1 protein] (PMID 36716863)
- Fingolimod Hydrochloride inhibits the reaction [Trinitrobenzenesulfonic Acid results in increased expression of TNFA mRNA] (PMID 36343746)
- tofacitinib inhibits the reaction [Trinitrobenzenesulfonic Acid results in increased expression of TNFA mRNA] (PMID 36343746)
- Ellagic Acid inhibits the reaction [Trinitrobenzenesulfonic Acid results in increased expression of UGT5A1 mRNA] (PMID 37001296)

Effects on cell and tissue processes:
- [Fingolimod Hydrochloride co-treated with Trinitrobenzenesulfonic Acid] affects apoptotic process, in Intestines (PMID 36343746)
- [tofacitinib co-treated with Trinitrobenzenesulfonic Acid] affects apoptotic process, in Intestines (PMID 36343746)
- Fingolimod Hydrochloride inhibits the reaction [Trinitrobenzenesulfonic Acid results in decreased cell population proliferation], in Intestines, Goblet Cells (PMID 36343746)
- tofacitinib inhibits the reaction [Trinitrobenzenesulfonic Acid results in decreased cell population proliferation], in Intestines, Goblet Cells (PMID 36343746)
- Trinitrobenzenesulfonic Acid results in decreased cell population proliferation, in Intestines, Goblet Cells (PMID 36343746)
- Phenylephrine promotes the reaction [Trinitrobenzenesulfonic Acid results in decreased endocytosis], in Embryo, Nonmammalian, Intestines (PMID 36716863)
- Prednisolone inhibits the reaction [Trinitrobenzenesulfonic Acid results in decreased endocytosis], in Embryo, Nonmammalian, Intestines (PMID 36716863)
- Trinitrobenzenesulfonic Acid inhibits the reaction [Agmatine results in increased endocytosis], in Embryo, Nonmammalian, Intestines (PMID 36716863)
- Trinitrobenzenesulfonic Acid results in decreased endocytosis, in Embryo, Nonmammalian, Intestines (PMID 36716863)
- tryptamine promotes the reaction [Trinitrobenzenesulfonic Acid results in decreased endocytosis], in Embryo, Nonmammalian, Intestines (PMID 36716863)
- Prednisolone inhibits the reaction [Trinitrobenzenesulfonic Acid results in increased hydrogen peroxide biosynthetic process], in Embryo, Nonmammalian (PMID 36716863)
- Tamoxifen promotes the reaction [Trinitrobenzenesulfonic Acid results in increased hydrogen peroxide biosynthetic process], in Embryo, Nonmammalian (PMID 36716863)
- Trinitrobenzenesulfonic Acid results in increased hydrogen peroxide biosynthetic process, in Embryo, Nonmammalian (PMID 36716863)
- Ellagic Acid inhibits the reaction [Trinitrobenzenesulfonic Acid results in increased inflammatory response], in Embryo, Nonmammalian, Intestines (PMID 37001296)
- Prednisone inhibits the reaction [Trinitrobenzenesulfonic Acid results in increased inflammatory response], in Embryo, Nonmammalian, Intestines (PMID 37001296)
- Trinitrobenzenesulfonic Acid results in increased inflammatory response, in Embryo, Nonmammalian, Intestines (PMID 37001296)
- [Trinitrobenzenesulfonic Acid results in increased inflammatory response] which results in increased neutrophil migration, in Embryo, Nonmammalian, Intestines, Tail (PMID 37001296)
- tofacitinib inhibits the reaction [Trinitrobenzenesulfonic Acid results in increased leukocyte migration involved in inflammatory response], in Intestines (PMID 36343746)
- Trinitrobenzenesulfonic Acid results in increased leukocyte migration involved in inflammatory response, in Intestines (PMID 36343746)
- Ellagic Acid affects the reaction [[Trinitrobenzenesulfonic Acid affects lipid metabolic process] which affects the abundance of Phosphatidylcholines], in Embryo, Nonmammalian (PMID 37001296)
- Ellagic Acid affects the reaction [[Trinitrobenzenesulfonic Acid affects lipid metabolic process] which affects the abundance of Triglycerides], in Embryo, Nonmammalian (PMID 37001296)
- Prednisone affects the reaction [[Trinitrobenzenesulfonic Acid affects lipid metabolic process] which affects the abundance of Triglycerides], in Embryo, Nonmammalian (PMID 37001296)
- Trinitrobenzenesulfonic Acid affects lipid metabolic process, in Embryo, Nonmammalian (PMID 37001296)
- [Trinitrobenzenesulfonic Acid affects lipid metabolic process] which affects the abundance of Phosphatidylcholines, in Embryo, Nonmammalian (PMID 37001296)
- [Trinitrobenzenesulfonic Acid affects lipid metabolic process] which affects the abundance of Triglycerides, in Embryo, Nonmammalian (PMID 37001296)
- Agmatine inhibits the reaction [Trinitrobenzenesulfonic Acid results in decreased locomotory behavior], in Embryo, Nonmammalian (PMID 36716863)
- Prednisolone inhibits the reaction [Trinitrobenzenesulfonic Acid results in decreased locomotory behavior], in Embryo, Nonmammalian (PMID 36716863)
- Trinitrobenzenesulfonic Acid results in decreased locomotory behavior, in Embryo, Nonmammalian (PMID 36716863)
- Fingolimod Hydrochloride inhibits the reaction [Trinitrobenzenesulfonic Acid results in increased necrotic cell death], in Intestines (PMID 36343746)
- tofacitinib inhibits the reaction [Trinitrobenzenesulfonic Acid results in increased necrotic cell death], in Intestines (PMID 36343746)
- Trinitrobenzenesulfonic Acid results in increased necrotic cell death, in Intestines (PMID 36343746)
- Ellagic Acid inhibits the reaction [Trinitrobenzenesulfonic Acid results in increased neutrophil migration], in Embryo, Nonmammalian, Tail (PMID 37001296)
- Prednisone inhibits the reaction [Trinitrobenzenesulfonic Acid results in increased neutrophil migration], in Embryo, Nonmammalian, Tail (PMID 37001296)
- Trinitrobenzenesulfonic Acid results in increased neutrophil migration, in Embryo, Nonmammalian, Tail (PMID 37001296)
